MNXR167899: reaction in the MetaNetX namespace

Reaction: (9Z)-octadecenoate + H(+) + 1-hexadecanoyl-sn-glycero-3-phosphoethanolamine = 1-hexadecanoyl-2-(9Z-octadecenoyl)-sn-glycero-3-phosphoethanolamine + H2O
Mass and charge balanced.
Compounds:
- (9Z)-octadecenoate (MNXM1364393; chebi:30823), C18H33O2, charge -1, SMILES CCCCCCCC/C=C\CCCCCCCC(=O)[O-]
- H(+) (MNXM1; mnx:PROTON), H, charge 1, SMILES [H+]
- 1-hexadecanoyl-sn-glycero-3-phosphoethanolamine (MNXM32511; chebi:73004), C21H44NO7P, charge 0, SMILES CCCCCCCCCCCCCCCC(=O)OC[C@@H](O)COP(=O)([O-])OCC[NH3+]
- 1-hexadecanoyl-2-(9Z-octadecenoyl)-sn-glycero-3-phosphoethanolamine (MNXM734218; chebi:73007), C39H76NO8P, charge 0, SMILES CCCCCCCC/C=C\CCCCCCCC(=O)O[C@H](COC(=O)CCCCCCCCCCCCCCC)COP(=O)([O-])OCC[NH3+]
- H2O (WATER; mnx:WATER), H2O, charge 0, SMILES [H]O[H]

The same reaction in each source database:
- Rhea 40911: 1-hexadecanoyl-2-(9Z-octadecenoyl)-sn-glycero-3-phosphoethanolamine + H2O = 1-hexadecanoyl-sn-glycero-3-phosphoethanolamine + (9Z)-octadecenoate + H(+)
